UMP biosynthesis via de novo pathway in Parasynechococcus marenigrum (strain WH8102)

Class: Pyrimidine metabolism

Sub-pathway: (S)-dihydroorotate from bicarbonate
Step 1 of 3: Carbamoyl phosphate synthase small chain, gene carA (SYNW1026), UniProt Q7U7F9, EC 6.3.5.5
  hydrogencarbonate + L-glutamine + 2 ATP + H2O = carbamoyl phosphate + L-glutamate + 2 ADP + phosphate + 2 H(+) [RHEA:18633]
  L-glutamine + H2O = L-glutamate + NH4(+) [RHEA:15889]
  Evidence for the pathway: by sequence model
Step 2 of 3: Aspartate carbamoyltransferase catalytic subunit, gene pyrB (SYNW0296), UniProt Q7U9G2, EC 2.1.3.2
  carbamoyl phosphate + L-aspartate = N-carbamoyl-L-aspartate + phosphate + H(+) [RHEA:20013]
  Function: Catalyzes the condensation of carbamoyl phosphate and aspartate to form carbamoyl aspartate and inorganic phosphate, the committed step in the de novo pyrimidine nucleotide biosynthesis pathway.
  Evidence for the pathway: by sequence model
Step 3 of 3: Dihydroorotase, gene pyrC (SYNW1523), UniProt Q7U618, EC 3.5.2.3
  (S)-dihydroorotate + H2O = N-carbamoyl-L-aspartate + H(+) [RHEA:24296]
  Cofactors: Zn(2+)
  Function: Catalyzes the reversible cyclization of carbamoyl aspartate to dihydroorotate.
  Evidence for the pathway: by sequence model

Sub-pathway: orotate from (S)-dihydroorotate (quinone route)
Step 1 of 1: Dihydroorotate dehydrogenase (quinone), gene pyrD (SYNW2337), UniProt Q7U3U2, EC 1.3.5.2
  (S)-dihydroorotate + a quinone = orotate + a quinol [RHEA:30187]
  Cofactors: FMN
  Location: Cell membrane; Peripheral membrane protein
  Evidence for the pathway: by sequence model

Sub-pathway: UMP from orotate
Step 2 of 2: Orotidine 5'-phosphate decarboxylase, gene pyrF (SYNW0571), UniProt Q7U8P3, EC 4.1.1.23
  orotidine 5'-phosphate + H(+) = UMP + CO2 [RHEA:11596]
  Function: Catalyzes the decarboxylation of orotidine 5'-monophosphate (OMP) to uridine 5'-monophosphate (UMP).
  Evidence for the pathway: by sequence model
